iRhto1108C (BioModels MODEL2408140001): Arginine and proline metabolism
Organism: an unnamed organism
37 reactions and 33 genes.
The model assigns no subsystems; reactions are grouped by the KEGG pathway of their KEGG reaction, so a group may be only a fragment of its pathway.

reaction | equation | compartment | EC | gene rule | PMID
P5CD2_m: L-glutamate semialdehyde dehydrogenase | L-glutamic 5-semialdehyde + H2O + NAD -> L-glutamate + 2 H+ + NADH | mitochondrion | 1.2.1.88 | PUT2 | -
ACOTAi_m: acteylornithine transaminase | 2-acetamido-5-oxopentanoate + L-glutamate -> N(2)-acetyl-L-ornithine + 2-oxoglutarate | mitochondrion | 2.6.1.11 | ARG8 | -
ORNTACi_m: ornithine transacetylase | N(2)-acetyl-L-ornithine + L-glutamate -> N-acetyl-L-glutamate + ornithine | mitochondrion | 2.3.1.35 | ARG7 | -
ACGK_m: acetylglutamate kinase | N-acetyl-L-glutamate + ATP -> N-acetyl-L-gamma-glutamyl phosphate + ADP | mitochondrion | 2.7.2.8 | ARG5,6 | -
AGPRi_m: N-acetyl-g-glutamyl-phosphate reductase | N-acetyl-L-gamma-glutamyl phosphate + H+ + NADPH -> 2-acetamido-5-oxopentanoate + NADP(+) + phosphate | mitochondrion | 1.2.1.38 | ARG5,6 | -
ORNCD_m: ornithine cyclodeaminase | ornithine -> ammonium + L-proline | mitochondrion | 4.3.1.12 | rt6574 | -
PROD2_m: proline oxidase (NAD) | FAD + L-proline -> 1-pyrroline-5-carboxylate + FADH2 | mitochondrion | 1.5.-.- | PUT1 | -
G5SADr_m: L-glutamate 5-semialdehyde dehydratase | L-glutamic 5-semialdehyde <-> 1-pyrroline-5-carboxylate + H2O + H+ | mitochondrion | - | SPONT | -
ACGS_m: N-acteylglutamate synthase | acetyl-CoA + L-glutamate -> N-acetyl-L-glutamate + coenzyme A + H+ | mitochondrion | 2.3.1.1 | ARG2 | -
ADMDC_c: adenosylmethionine decarboxylase | S-adenosyl-L-methionine + H+ -> S-adenosylmethioninamine + carbon dioxide | cytoplasm | 4.1.1.50 | SPE2 | -
SPRMS_c: spermine synthase | S-adenosylmethioninamine + spermidine -> 5'-S-methyl-5'-thioadenosine + H+ + spermine | cytoplasm | 2.5.1.22 | rt4913 | -
POLYAO3_c: poylamine oxidase | H2O + oxygen + spermine -> 3-aminopropanal + hydrogen peroxide + spermidine | cytoplasm | 1.5.3.11 | FMS1 | -
SPMS_c: spermidine synthase | S-adenosylmethioninamine + putrescine -> 5'-S-methyl-5'-thioadenosine + H+ + spermidine | cytoplasm | 2.5.1.16 | LYS9 | -
AMID_c: amidase | 4-guanidinobutanamide + H2O -> 4-guanidinobutanoic acid + ammonium | cytoplasm | 3.5.1.4 | MUP1 or AMD2 | -
ABUTD_m: Aminobutyraldehyde dehydrogenase | 4-aminobutanal + H2O + NAD -> gamma-aminobutyrate + 2 H+ + NADH | mitochondrion | 1.2.1.3 | ALD4 | -
ARGSS_c: argininosuccinate synthase | L-aspartate + ATP + L-citrulline <-> AMP + (N(omega)-L-arginino)succinic acid + H+ + diphosphate | cytoplasm | 6.3.4.5 | ARG1 | -
ARGSL_c: argininosuccinate lyase | (N(omega)-L-arginino)succinic acid <-> L-arginine + fumarate | cytoplasm | 4.3.2.1 | ARG4 | -
PHCD_m: L-1-pyrroline-3-hydroxy-5-carboxylate dehydrogenase | 1-pyrroline-3-hydroxy-5-carboxylic acid + 2 H2O + NAD -> erythro-4-hydroxy-L-glutamic acid + H+ + NADH | mitochondrion | 1.5.1.12 | PUT2 | - Closed in the default model.
HPRORy_c: L-hydroxyproline reductase (NADP) | 1-pyrroline-3-hydroxy-5-carboxylic acid + 2 H+ + NADPH -> trans-4-Hydroxy-L-proline + NADP(+) | cytoplasm | 1.5.1.2 | PRO3 | -
UREASE_c: urea carboxylase | ATP + bicarbonate + Urea CH4N2O -> ADP + urea-1-carboxylic acid + H+ + phosphate | cytoplasm | 6.3.4.6 | DUR1,2 | -
PHCHGS_m: L-1-pyrroline-3-hydroxy-5-carboxylate spontaneous conversion to L-4-hydroxyglutamate semialdehyde | 1-pyrroline-3-hydroxy-5-carboxylic acid + H2O + H+ -> L-4-hydroxyglutamic semialdehyde | mitochondrion | - | - | - Closed in the default model.
4HGLSD_m: L-4-hydroxyglutamate semialdehyde dehydrogenase | L-4-hydroxyglutamic semialdehyde + H2O + NAD -> erythro-4-hydroxy-L-glutamic acid + 2 H+ + NADH | mitochondrion | 1.2.1.88 | PUT2 | - Closed in the default model.
UREA_c: urease | H2O + 2 H+ + Urea CH4N2O <-> carbon dioxide + 2 ammonium | cytoplasm | 3.5.1.5 | rt2839 | -
AGMT_e: Agmatinase | agmatine + H2O -> putrescine + Urea CH4N2O | extracellular | 3.5.3.11 | rt1772 | -
CMPA_c: N-carbamoylputrescine amidase | N-carbamoylputrescine + H2O + 2 H+ -> carbon dioxide + ammonium + putrescine | cytoplasm | 3.5.1.53 | rt3507 | -
PTRCAT1_c: acetyl-CoA:putrescine N-acetyltransferase | acetyl-CoA + putrescine <-> N-acetylputrescine + coenzyme A + H+ | cytoplasm | 2.3.1.57 | HPA2 | -
DAOpro_x: D-amino acid oxidase (D-proline) | oxygen + D-proline -> 1-pyrroline-2-carboxylate + hydrogen peroxide + H+ | peroxisome | 1.4.3.3 | rt3508 or rt7081 or rt7626 | -
DAO4hpro_x: D-amino acid oxidase (cis-4-hydroxy-D-proline) | cis-4-hydroxy-D-proline + oxygen -> 1-pyrroline-4-hydroxy-2-carboxylate + hydrogen peroxide + H+ | peroxisome | 1.4.3.3 | rt3508 or rt7081 or rt7626 | -
GLUN_e: glutaminase | L-glutamine + H2O -> L-glutamate + ammonium | extracellular | 3.5.1.2 | ASP3-4,ASP3-1 or ASP3-4,ASP3-1 | -
GLU5K_c: glutamate 5-kinase | ATP + L-glutamate -> ADP + L-gamma-glutamyl phosphate | cytoplasm | 2.7.2.11 | PRO1 | -
G5SDy_c: glutamate-5-semialdehyde dehydrogenase | L-gamma-glutamyl phosphate + H+ + NADPH -> L-glutamic 5-semialdehyde + NADP(+) + phosphate | cytoplasm | 1.2.1.41 | PRO2 | -
G5SADr_c: L-glutamate 5-semialdehyde dehydratase | L-glutamic 5-semialdehyde <-> 1-pyrroline-5-carboxylate + H2O + H+ | cytoplasm | - | SPONT | -
P5CR_c: pyrroline-5-carboxylate reductase | 1-pyrroline-5-carboxylate + 2 H+ + NADPH -> NADP(+) + L-proline | cytoplasm | 1.5.1.2 | PRO3 | -
GLUDxi_c: glutamate dehydrogenase (NAD) | L-glutamate + H2O + NAD -> 2-oxoglutarate + H+ + NADH + ammonium | cytoplasm | 1.4.1.2 | GDH2 | -
GLUDy_c: glutamate dehydrogenase (NADP) | 2-oxoglutarate + H+ + NADPH + ammonium -> L-glutamate + H2O + NADP(+) | cytoplasm | 1.4.1.4 | GDH3 | -
GLNS_c: glutamine synthetase | ATP + L-glutamate + ammonium -> ADP + L-glutamine + H+ + phosphate | cytoplasm | 6.3.1.2 | GLN1 | -
GLUN_c: glutaminase | L-glutamine + H2O -> L-glutamate + ammonium | cytoplasm | 3.5.1.2 | rt5611 | -

Genes: PUT2, ARG5,6, ARG8, SPE2, MUP1, AMD2, ALD4, ARG4, ARG1, PRO1, GDH2, GDH3, PRO2, rt5611, GLN1, PRO3, ARG2, ARG7, FMS1, PUT1, DUR1,2, SPONT, HPA2, rt2839, rt1772, rt3507, rt3508, rt7081, rt7626, rt6574, rt4913, LYS9, ASP3-4,ASP3-1